gal (ZFIN:ZDB-GENE-111117-2)
GO-CAM causal activity model. Organism: Danio rerio.

Annotated activities:
- gal acts causally upstream of or within response to light stimulus [genetic interaction: PMID 28648499]
- gal acts causally upstream of or within sleep [genetic interaction: PMID 28648499]